Reaction: CoA (MNXM727276) + a 1-palmitoyl-2-acyl-sn-glycerol 3-phosphate (MNXM743725) = an acyl-CoA (MNXM729253) + 1-hexadecanoyl-sn-glycero-3-phosphate (MNXM732965)
Not balanced or not checked.

The same reaction in each source database:
- MetaCyc: an acyl-CoA + 1-palmitoyl-sn-glycerol 3-phosphate => a 1-palmitoyl-2-acyl-sn-glycerol 3-phosphate + coenzyme A

Names: 1-acylglycerol-3-phosphate O-acyltransferase
EC numbers: 2.3.1.51 (1-acylglycerol-3-phosphate O-acyltransferase)
Source identifiers: MetaCyc RXN-20565
MetaNetX MNXR164912
